MNXR201933: reaction in the MetaNetX namespace

Reaction: UTP [side 1] + ITP [side 2] = UTP [side 2] + ITP [side 1]
Mass and charge balanced. Transport between compartments.

The same reaction in each source database:
- Rhea 73567: ITP(out) + UTP(in) = ITP(in) + UTP(out)
